Molybdopterin biosynthesis in Vibrio vulnificus (strain CMCP6)

Class: Cofactor biosynthesis

Member: GTP 3',8-cyclase, gene moaA (VV1_3088), UniProt Q8D894, EC 4.1.99.22
  GTP + AH2 + S-adenosyl-L-methionine = (8S)-3',8-cyclo-7,8-dihydroguanosine 5'-triphosphate + 5'-deoxyadenosine + L-methionine + A + H(+) [RHEA:49576]
  Cofactors: [4Fe-4S] cluster
  Function: Catalyzes the cyclization of GTP to (8S)-3',8-cyclo-7,8-dihydroguanosine 5'-triphosphate.
  Evidence for the pathway: by sequence model
Member: Cyclic pyranopterin monophosphate synthase, gene moaC (VV1_3086), UniProt Q8D896, EC 4.6.1.17
  (8S)-3',8-cyclo-7,8-dihydroguanosine 5'-triphosphate = cyclic pyranopterin phosphate + diphosphate [RHEA:49580]
  Evidence for the pathway: by sequence model
